Zfp14 (MGI:MGI:99160)
Organism: Mus musculus
Type: Gene Ontology causal activity model

Annotated activities:
- Zfp14 acts causally upstream of or within blastocyst hatching [PMID 27869233]